Reactions recorded in HMDB (Homo sapiens)

3,4,5-trihydroxy-6-[hydroxy(3,4,5-trihydroxyoxan-2-yl)methyl]-2-[(2E)-3-(4-hydroxyphenyl)prop-2-enoyl]-4-[3,4,5-trihydroxy-6-(hydroxymethyl)oxan-2-yl]cyclohex-2-en-1-one = {4,5-dihydroxy-6-[hydroxy({4,5,6-trihydroxy-3-[(2E)-3-(4-hydroxyphenyl)prop-2-enoyl]-2-oxo-5-[3,4,5-trihydroxy-6-(hydroxymethyl)oxan-2-yl]cyclohex-3-en-1-yl})methyl]oxan-3-yl}oxidanesulfonic acid
3,4,5-trihydroxy-6-[hydroxy(3,4,5-trihydroxyoxan-2-yl)methyl]-2-[(2E)-3-(4-hydroxyphenyl)prop-2-enoyl]-4-[3,4,5-trihydroxy-6-(hydroxymethyl)oxan-2-yl]cyclohex-2-en-1-one = ({4,5,6-trihydroxy-3-[(2E)-3-(4-hydroxyphenyl)prop-2-enoyl]-2-oxo-5-[3,4,5-trihydroxy-6-(hydroxymethyl)oxan-2-yl]cyclohex-3-en-1-yl}(3,4,5-trihydroxyoxan-2-yl)methoxy)sulfonic acid
3,4,5-trihydroxy-6-[hydroxy(3,4,5-trihydroxyoxan-2-yl)methyl]-2-[(2E)-3-(4-hydroxyphenyl)prop-2-enoyl]-4-[3,4,5-trihydroxy-6-(hydroxymethyl)oxan-2-yl]cyclohex-2-en-1-one = {2,3-dihydroxy-6-[hydroxy(3,4,5-trihydroxyoxan-2-yl)methyl]-4-[(2E)-3-(4-hydroxyphenyl)prop-2-enoyl]-5-oxo-2-[3,4,5-trihydroxy-6-(hydroxymethyl)oxan-2-yl]cyclohex-3-en-1-yl}oxidanesulfonic acid
3,4,5-trihydroxy-6-[hydroxy(3,4,5-trihydroxyoxan-2-yl)methyl]-2-[(2E)-3-(4-hydroxyphenyl)prop-2-enoyl]-4-[3,4,5-trihydroxy-6-(hydroxymethyl)oxan-2-yl]cyclohex-2-en-1-one = [4,5-dihydroxy-2-(hydroxymethyl)-6-{1,2,6-trihydroxy-5-[hydroxy(3,4,5-trihydroxyoxan-2-yl)methyl]-3-[(2E)-3-(4-hydroxyphenyl)prop-2-enoyl]-4-oxocyclohex-2-en-1-yl}oxan-3-yl]oxidanesulfonic acid
3,4,5-trihydroxy-6-[hydroxy(3,4,5-trihydroxyoxan-2-yl)methyl]-2-[(2E)-3-(4-hydroxyphenyl)prop-2-enoyl]-4-[3,4,5-trihydroxy-6-(hydroxymethyl)oxan-2-yl]cyclohex-2-en-1-one = [3,5-dihydroxy-2-(hydroxymethyl)-6-{1,2,6-trihydroxy-5-[hydroxy(3,4,5-trihydroxyoxan-2-yl)methyl]-3-[(2E)-3-(4-hydroxyphenyl)prop-2-enoyl]-4-oxocyclohex-2-en-1-yl}oxan-4-yl]oxidanesulfonic acid
3,4,5-trihydroxy-6-[hydroxy(3,4,5-trihydroxyoxan-2-yl)methyl]-2-[(2E)-3-(4-hydroxyphenyl)prop-2-enoyl]-4-[3,4,5-trihydroxy-6-(hydroxymethyl)oxan-2-yl]cyclohex-2-en-1-one = [4,5-dihydroxy-6-(hydroxymethyl)-2-{1,2,6-trihydroxy-5-[hydroxy(3,4,5-trihydroxyoxan-2-yl)methyl]-3-[(2E)-3-(4-hydroxyphenyl)prop-2-enoyl]-4-oxocyclohex-2-en-1-yl}oxan-3-yl]oxidanesulfonic acid
3,4,5-trihydroxy-2-[hydroxy(3,4,5-trihydroxyoxan-2-yl)methyl]-4-[3,4,5-trihydroxy-6-(hydroxymethyl)oxan-2-yl]cyclohexa-2,5-dien-1-one = 6-({4,5-dihydroxy-2-[hydroxy({2,3,4-trihydroxy-6-oxo-3-[3,4,5-trihydroxy-6-(hydroxymethyl)oxan-2-yl]cyclohexa-1,4-dien-1-yl})methyl]oxan-3-yl}oxy)-3,4,5-trihydroxyoxane-2-carboxylic acid
3,4,5-trihydroxy-2-[hydroxy(3,4,5-trihydroxyoxan-2-yl)methyl]-4-[3,4,5-trihydroxy-6-(hydroxymethyl)oxan-2-yl]cyclohexa-2,5-dien-1-one = 6-({3,5-dihydroxy-2-[hydroxy({2,3,4-trihydroxy-6-oxo-3-[3,4,5-trihydroxy-6-(hydroxymethyl)oxan-2-yl]cyclohexa-1,4-dien-1-yl})methyl]oxan-4-yl}oxy)-3,4,5-trihydroxyoxane-2-carboxylic acid
3,4,5-trihydroxy-2-[hydroxy(3,4,5-trihydroxyoxan-2-yl)methyl]-4-[3,4,5-trihydroxy-6-(hydroxymethyl)oxan-2-yl]cyclohexa-2,5-dien-1-one = 6-({4,5-dihydroxy-6-[hydroxy({2,3,4-trihydroxy-6-oxo-3-[3,4,5-trihydroxy-6-(hydroxymethyl)oxan-2-yl]cyclohexa-1,4-dien-1-yl})methyl]oxan-3-yl}oxy)-3,4,5-trihydroxyoxane-2-carboxylic acid
3,4,5-trihydroxy-2-[hydroxy(3,4,5-trihydroxyoxan-2-yl)methyl]-4-[3,4,5-trihydroxy-6-(hydroxymethyl)oxan-2-yl]cyclohexa-2,5-dien-1-one = 3,4,5-trihydroxy-6-({2,3,4-trihydroxy-6-oxo-3-[3,4,5-trihydroxy-6-(hydroxymethyl)oxan-2-yl]cyclohexa-1,4-dien-1-yl}(3,4,5-trihydroxyoxan-2-yl)methoxy)oxane-2-carboxylic acid
3,4,5-trihydroxy-2-[hydroxy(3,4,5-trihydroxyoxan-2-yl)methyl]-4-[3,4,5-trihydroxy-6-(hydroxymethyl)oxan-2-yl]cyclohexa-2,5-dien-1-one = 6-({2,6-dihydroxy-3-[hydroxy(3,4,5-trihydroxyoxan-2-yl)methyl]-4-oxo-1-[3,4,5-trihydroxy-6-(hydroxymethyl)oxan-2-yl]cyclohexa-2,5-dien-1-yl}oxy)-3,4,5-trihydroxyoxane-2-carboxylic acid
3,4,5-trihydroxy-2-[hydroxy(3,4,5-trihydroxyoxan-2-yl)methyl]-4-[3,4,5-trihydroxy-6-(hydroxymethyl)oxan-2-yl]cyclohexa-2,5-dien-1-one = 6-{[4,5-dihydroxy-2-(hydroxymethyl)-6-{1,2,6-trihydroxy-3-[hydroxy(3,4,5-trihydroxyoxan-2-yl)methyl]-4-oxocyclohexa-2,5-dien-1-yl}oxan-3-yl]oxy}-3,4,5-trihydroxyoxane-2-carboxylic acid
3,4,5-trihydroxy-2-[hydroxy(3,4,5-trihydroxyoxan-2-yl)methyl]-4-[3,4,5-trihydroxy-6-(hydroxymethyl)oxan-2-yl]cyclohexa-2,5-dien-1-one = 6-{[3,5-dihydroxy-2-(hydroxymethyl)-6-{1,2,6-trihydroxy-3-[hydroxy(3,4,5-trihydroxyoxan-2-yl)methyl]-4-oxocyclohexa-2,5-dien-1-yl}oxan-4-yl]oxy}-3,4,5-trihydroxyoxane-2-carboxylic acid
3,4,5-trihydroxy-2-[hydroxy(3,4,5-trihydroxyoxan-2-yl)methyl]-4-[3,4,5-trihydroxy-6-(hydroxymethyl)oxan-2-yl]cyclohexa-2,5-dien-1-one = 6-{[4,5-dihydroxy-6-(hydroxymethyl)-2-{1,2,6-trihydroxy-3-[hydroxy(3,4,5-trihydroxyoxan-2-yl)methyl]-4-oxocyclohexa-2,5-dien-1-yl}oxan-3-yl]oxy}-3,4,5-trihydroxyoxane-2-carboxylic acid
3,4,5-trihydroxy-2-[hydroxy(3,4,5-trihydroxyoxan-2-yl)methyl]-4-[3,4,5-trihydroxy-6-(hydroxymethyl)oxan-2-yl]cyclohexa-2,5-dien-1-one = 3,4,5-trihydroxy-6-[(3,4,5-trihydroxy-6-{1,2,6-trihydroxy-3-[hydroxy(3,4,5-trihydroxyoxan-2-yl)methyl]-4-oxocyclohexa-2,5-dien-1-yl}oxan-2-yl)methoxy]oxane-2-carboxylic acid
3,4,5-trihydroxy-2-[hydroxy(3,4,5-trihydroxyoxan-2-yl)methyl]-4-[3,4,5-trihydroxy-6-(hydroxymethyl)oxan-2-yl]cyclohexa-2,5-dien-1-one = [(3,4,5-trihydroxy-6-{1,2,6-trihydroxy-3-[hydroxy(3,4,5-trihydroxyoxan-2-yl)methyl]-4-oxocyclohexa-2,5-dien-1-yl}oxan-2-yl)methoxy]sulfonic acid
3,4,5-trihydroxy-2-[hydroxy(3,4,5-trihydroxyoxan-2-yl)methyl]-4-[3,4,5-trihydroxy-6-(hydroxymethyl)oxan-2-yl]cyclohexa-2,5-dien-1-one = {4,5-dihydroxy-2-[hydroxy({2,3,4-trihydroxy-6-oxo-3-[3,4,5-trihydroxy-6-(hydroxymethyl)oxan-2-yl]cyclohexa-1,4-dien-1-yl})methyl]oxan-3-yl}oxidanesulfonic acid
3,4,5-trihydroxy-2-[hydroxy(3,4,5-trihydroxyoxan-2-yl)methyl]-4-[3,4,5-trihydroxy-6-(hydroxymethyl)oxan-2-yl]cyclohexa-2,5-dien-1-one = {3,5-dihydroxy-2-[hydroxy({2,3,4-trihydroxy-6-oxo-3-[3,4,5-trihydroxy-6-(hydroxymethyl)oxan-2-yl]cyclohexa-1,4-dien-1-yl})methyl]oxan-4-yl}oxidanesulfonic acid
3,4,5-trihydroxy-2-[hydroxy(3,4,5-trihydroxyoxan-2-yl)methyl]-4-[3,4,5-trihydroxy-6-(hydroxymethyl)oxan-2-yl]cyclohexa-2,5-dien-1-one = {4,5-dihydroxy-6-[hydroxy({2,3,4-trihydroxy-6-oxo-3-[3,4,5-trihydroxy-6-(hydroxymethyl)oxan-2-yl]cyclohexa-1,4-dien-1-yl})methyl]oxan-3-yl}oxidanesulfonic acid
3,4,5-trihydroxy-2-[hydroxy(3,4,5-trihydroxyoxan-2-yl)methyl]-4-[3,4,5-trihydroxy-6-(hydroxymethyl)oxan-2-yl]cyclohexa-2,5-dien-1-one = ({2,3,4-trihydroxy-6-oxo-3-[3,4,5-trihydroxy-6-(hydroxymethyl)oxan-2-yl]cyclohexa-1,4-dien-1-yl}(3,4,5-trihydroxyoxan-2-yl)methoxy)sulfonic acid
3,4,5-trihydroxy-2-[hydroxy(3,4,5-trihydroxyoxan-2-yl)methyl]-4-[3,4,5-trihydroxy-6-(hydroxymethyl)oxan-2-yl]cyclohexa-2,5-dien-1-one = [4,5-dihydroxy-2-(hydroxymethyl)-6-{1,2,6-trihydroxy-3-[hydroxy(3,4,5-trihydroxyoxan-2-yl)methyl]-4-oxocyclohexa-2,5-dien-1-yl}oxan-3-yl]oxidanesulfonic acid
3,4,5-trihydroxy-2-[hydroxy(3,4,5-trihydroxyoxan-2-yl)methyl]-4-[3,4,5-trihydroxy-6-(hydroxymethyl)oxan-2-yl]cyclohexa-2,5-dien-1-one = [3,5-dihydroxy-2-(hydroxymethyl)-6-{1,2,6-trihydroxy-3-[hydroxy(3,4,5-trihydroxyoxan-2-yl)methyl]-4-oxocyclohexa-2,5-dien-1-yl}oxan-4-yl]oxidanesulfonic acid
3,4,5-trihydroxy-2-[hydroxy(3,4,5-trihydroxyoxan-2-yl)methyl]-4-[3,4,5-trihydroxy-6-(hydroxymethyl)oxan-2-yl]cyclohexa-2,5-dien-1-one = [4,5-dihydroxy-6-(hydroxymethyl)-2-{1,2,6-trihydroxy-3-[hydroxy(3,4,5-trihydroxyoxan-2-yl)methyl]-4-oxocyclohexa-2,5-dien-1-yl}oxan-3-yl]oxidanesulfonic acid
5,6-dihydroxy-4-[hydroxy(3,4,5-trihydroxyoxan-2-yl)methyl]-2-[(2E)-3-(4-hydroxyphenyl)prop-2-enoyl]-6-[3,4,5-trihydroxy-6-(hydroxymethyl)oxan-2-yl]cyclohex-4-ene-1,3-dione = 6-{4-[(1E)-3-{4,5-dihydroxy-3-[hydroxy(3,4,5-trihydroxyoxan-2-yl)methyl]-2,6-dioxo-5-[3,4,5-trihydroxy-6-(hydroxymethyl)oxan-2-yl]cyclohex-3-en-1-yl}-3-oxoprop-1-en-1-yl]phenoxy}-3,4,5-trihydroxyoxane-2-carboxylic acid
5,6-dihydroxy-4-[hydroxy(3,4,5-trihydroxyoxan-2-yl)methyl]-2-[(2E)-3-(4-hydroxyphenyl)prop-2-enoyl]-6-[3,4,5-trihydroxy-6-(hydroxymethyl)oxan-2-yl]cyclohex-4-ene-1,3-dione = {4-[(1E)-3-{4,5-dihydroxy-3-[hydroxy(3,4,5-trihydroxyoxan-2-yl)methyl]-2,6-dioxo-5-[3,4,5-trihydroxy-6-(hydroxymethyl)oxan-2-yl]cyclohex-3-en-1-yl}-3-oxoprop-1-en-1-yl]phenyl}oxidanesulfonic acid
5,6-dihydroxy-4-[hydroxy(3,4,5-trihydroxyoxan-2-yl)methyl]-2-[(2E)-3-(4-hydroxyphenyl)prop-2-enoyl]-6-[3,4,5-trihydroxy-6-(hydroxymethyl)oxan-2-yl]cyclohex-4-ene-1,3-dione = [(6-{1,2-dihydroxy-3-[hydroxy(3,4,5-trihydroxyoxan-2-yl)methyl]-5-[(2E)-3-(4-hydroxyphenyl)prop-2-enoyl]-4,6-dioxocyclohex-2-en-1-yl}-3,4,5-trihydroxyoxan-2-yl)methoxy]sulfonic acid
5,6-dihydroxy-4-[hydroxy(3,4,5-trihydroxyoxan-2-yl)methyl]-2-[(2E)-3-(4-hydroxyphenyl)prop-2-enoyl]-6-[3,4,5-trihydroxy-6-(hydroxymethyl)oxan-2-yl]cyclohex-4-ene-1,3-dione = [2-({2,3-dihydroxy-5-[(2E)-3-(4-hydroxyphenyl)prop-2-enoyl]-4,6-dioxo-3-[3,4,5-trihydroxy-6-(hydroxymethyl)oxan-2-yl]cyclohex-1-en-1-yl}(hydroxy)methyl)-4,5-dihydroxyoxan-3-yl]oxidanesulfonic acid
5,6-dihydroxy-4-[hydroxy(3,4,5-trihydroxyoxan-2-yl)methyl]-2-[(2E)-3-(4-hydroxyphenyl)prop-2-enoyl]-6-[3,4,5-trihydroxy-6-(hydroxymethyl)oxan-2-yl]cyclohex-4-ene-1,3-dione = [2-({2,3-dihydroxy-5-[(2E)-3-(4-hydroxyphenyl)prop-2-enoyl]-4,6-dioxo-3-[3,4,5-trihydroxy-6-(hydroxymethyl)oxan-2-yl]cyclohex-1-en-1-yl}(hydroxy)methyl)-3,5-dihydroxyoxan-4-yl]oxidanesulfonic acid
5,6-dihydroxy-4-[hydroxy(3,4,5-trihydroxyoxan-2-yl)methyl]-2-[(2E)-3-(4-hydroxyphenyl)prop-2-enoyl]-6-[3,4,5-trihydroxy-6-(hydroxymethyl)oxan-2-yl]cyclohex-4-ene-1,3-dione = [6-({2,3-dihydroxy-5-[(2E)-3-(4-hydroxyphenyl)prop-2-enoyl]-4,6-dioxo-3-[3,4,5-trihydroxy-6-(hydroxymethyl)oxan-2-yl]cyclohex-1-en-1-yl}(hydroxy)methyl)-4,5-dihydroxyoxan-3-yl]oxidanesulfonic acid
5,6-dihydroxy-4-[hydroxy(3,4,5-trihydroxyoxan-2-yl)methyl]-2-[(2E)-3-(4-hydroxyphenyl)prop-2-enoyl]-6-[3,4,5-trihydroxy-6-(hydroxymethyl)oxan-2-yl]cyclohex-4-ene-1,3-dione = ({2,3-dihydroxy-5-[(2E)-3-(4-hydroxyphenyl)prop-2-enoyl]-4,6-dioxo-3-[3,4,5-trihydroxy-6-(hydroxymethyl)oxan-2-yl]cyclohex-1-en-1-yl}(3,4,5-trihydroxyoxan-2-yl)methoxy)sulfonic acid
5,6-dihydroxy-4-[hydroxy(3,4,5-trihydroxyoxan-2-yl)methyl]-2-[(2E)-3-(4-hydroxyphenyl)prop-2-enoyl]-6-[3,4,5-trihydroxy-6-(hydroxymethyl)oxan-2-yl]cyclohex-4-ene-1,3-dione = (6-{1,2-dihydroxy-3-[hydroxy(3,4,5-trihydroxyoxan-2-yl)methyl]-5-[(2E)-3-(4-hydroxyphenyl)prop-2-enoyl]-4,6-dioxocyclohex-2-en-1-yl}-4,5-dihydroxy-2-(hydroxymethyl)oxan-3-yl)oxidanesulfonic acid
5,6-dihydroxy-4-[hydroxy(3,4,5-trihydroxyoxan-2-yl)methyl]-2-[(2E)-3-(4-hydroxyphenyl)prop-2-enoyl]-6-[3,4,5-trihydroxy-6-(hydroxymethyl)oxan-2-yl]cyclohex-4-ene-1,3-dione = (2-{1,2-dihydroxy-3-[hydroxy(3,4,5-trihydroxyoxan-2-yl)methyl]-5-[(2E)-3-(4-hydroxyphenyl)prop-2-enoyl]-4,6-dioxocyclohex-2-en-1-yl}-3,5-dihydroxy-6-(hydroxymethyl)oxan-4-yl)oxidanesulfonic acid
5,6-dihydroxy-4-[hydroxy(3,4,5-trihydroxyoxan-2-yl)methyl]-2-[(2E)-3-(4-hydroxyphenyl)prop-2-enoyl]-6-[3,4,5-trihydroxy-6-(hydroxymethyl)oxan-2-yl]cyclohex-4-ene-1,3-dione = (2-{1,2-dihydroxy-3-[hydroxy(3,4,5-trihydroxyoxan-2-yl)methyl]-5-[(2E)-3-(4-hydroxyphenyl)prop-2-enoyl]-4,6-dioxocyclohex-2-en-1-yl}-4,5-dihydroxy-6-(hydroxymethyl)oxan-3-yl)oxidanesulfonic acid
5,6-dihydroxy-2-[hydroxy(3,4,5-trihydroxyoxan-2-yl)methyl]-4-[(2E)-3-(4-hydroxyphenyl)prop-2-enoyl]-6-[3,4,5-trihydroxy-6-(hydroxymethyl)oxan-2-yl]cyclohex-4-ene-1,3-dione = 6-{4-[(1E)-3-{2,3-dihydroxy-5-[hydroxy(3,4,5-trihydroxyoxan-2-yl)methyl]-4,6-dioxo-3-[3,4,5-trihydroxy-6-(hydroxymethyl)oxan-2-yl]cyclohex-1-en-1-yl}-3-oxoprop-1-en-1-yl]phenoxy}-3,4,5-trihydroxyoxane-2-carboxylic acid
5,6-dihydroxy-2-[hydroxy(3,4,5-trihydroxyoxan-2-yl)methyl]-4-[(2E)-3-(4-hydroxyphenyl)prop-2-enoyl]-6-[3,4,5-trihydroxy-6-(hydroxymethyl)oxan-2-yl]cyclohex-4-ene-1,3-dione = {4-[(1E)-3-{2,3-dihydroxy-5-[hydroxy(3,4,5-trihydroxyoxan-2-yl)methyl]-4,6-dioxo-3-[3,4,5-trihydroxy-6-(hydroxymethyl)oxan-2-yl]cyclohex-1-en-1-yl}-3-oxoprop-1-en-1-yl]phenyl}oxidanesulfonic acid
5,6-dihydroxy-2-[hydroxy(3,4,5-trihydroxyoxan-2-yl)methyl]-4-[(2E)-3-(4-hydroxyphenyl)prop-2-enoyl]-6-[3,4,5-trihydroxy-6-(hydroxymethyl)oxan-2-yl]cyclohex-4-ene-1,3-dione = [(6-{1,2-dihydroxy-5-[hydroxy(3,4,5-trihydroxyoxan-2-yl)methyl]-3-[(2E)-3-(4-hydroxyphenyl)prop-2-enoyl]-4,6-dioxocyclohex-2-en-1-yl}-3,4,5-trihydroxyoxan-2-yl)methoxy]sulfonic acid
5,6-dihydroxy-2-[hydroxy(3,4,5-trihydroxyoxan-2-yl)methyl]-4-[(2E)-3-(4-hydroxyphenyl)prop-2-enoyl]-6-[3,4,5-trihydroxy-6-(hydroxymethyl)oxan-2-yl]cyclohex-4-ene-1,3-dione = [2-({4,5-dihydroxy-3-[(2E)-3-(4-hydroxyphenyl)prop-2-enoyl]-2,6-dioxo-5-[3,4,5-trihydroxy-6-(hydroxymethyl)oxan-2-yl]cyclohex-3-en-1-yl}(hydroxy)methyl)-4,5-dihydroxyoxan-3-yl]oxidanesulfonic acid
5,6-dihydroxy-2-[hydroxy(3,4,5-trihydroxyoxan-2-yl)methyl]-4-[(2E)-3-(4-hydroxyphenyl)prop-2-enoyl]-6-[3,4,5-trihydroxy-6-(hydroxymethyl)oxan-2-yl]cyclohex-4-ene-1,3-dione = [2-({4,5-dihydroxy-3-[(2E)-3-(4-hydroxyphenyl)prop-2-enoyl]-2,6-dioxo-5-[3,4,5-trihydroxy-6-(hydroxymethyl)oxan-2-yl]cyclohex-3-en-1-yl}(hydroxy)methyl)-3,5-dihydroxyoxan-4-yl]oxidanesulfonic acid
5,6-dihydroxy-2-[hydroxy(3,4,5-trihydroxyoxan-2-yl)methyl]-4-[(2E)-3-(4-hydroxyphenyl)prop-2-enoyl]-6-[3,4,5-trihydroxy-6-(hydroxymethyl)oxan-2-yl]cyclohex-4-ene-1,3-dione = [6-({4,5-dihydroxy-3-[(2E)-3-(4-hydroxyphenyl)prop-2-enoyl]-2,6-dioxo-5-[3,4,5-trihydroxy-6-(hydroxymethyl)oxan-2-yl]cyclohex-3-en-1-yl}(hydroxy)methyl)-4,5-dihydroxyoxan-3-yl]oxidanesulfonic acid
5,6-dihydroxy-2-[hydroxy(3,4,5-trihydroxyoxan-2-yl)methyl]-4-[(2E)-3-(4-hydroxyphenyl)prop-2-enoyl]-6-[3,4,5-trihydroxy-6-(hydroxymethyl)oxan-2-yl]cyclohex-4-ene-1,3-dione = ({4,5-dihydroxy-3-[(2E)-3-(4-hydroxyphenyl)prop-2-enoyl]-2,6-dioxo-5-[3,4,5-trihydroxy-6-(hydroxymethyl)oxan-2-yl]cyclohex-3-en-1-yl}(3,4,5-trihydroxyoxan-2-yl)methoxy)sulfonic acid
5,6-dihydroxy-2-[hydroxy(3,4,5-trihydroxyoxan-2-yl)methyl]-4-[(2E)-3-(4-hydroxyphenyl)prop-2-enoyl]-6-[3,4,5-trihydroxy-6-(hydroxymethyl)oxan-2-yl]cyclohex-4-ene-1,3-dione = (6-{1,2-dihydroxy-5-[hydroxy(3,4,5-trihydroxyoxan-2-yl)methyl]-3-[(2E)-3-(4-hydroxyphenyl)prop-2-enoyl]-4,6-dioxocyclohex-2-en-1-yl}-4,5-dihydroxy-2-(hydroxymethyl)oxan-3-yl)oxidanesulfonic acid
5,6-dihydroxy-2-[hydroxy(3,4,5-trihydroxyoxan-2-yl)methyl]-4-[(2E)-3-(4-hydroxyphenyl)prop-2-enoyl]-6-[3,4,5-trihydroxy-6-(hydroxymethyl)oxan-2-yl]cyclohex-4-ene-1,3-dione = (2-{1,2-dihydroxy-5-[hydroxy(3,4,5-trihydroxyoxan-2-yl)methyl]-3-[(2E)-3-(4-hydroxyphenyl)prop-2-enoyl]-4,6-dioxocyclohex-2-en-1-yl}-3,5-dihydroxy-6-(hydroxymethyl)oxan-4-yl)oxidanesulfonic acid
5,6-dihydroxy-2-[hydroxy(3,4,5-trihydroxyoxan-2-yl)methyl]-4-[(2E)-3-(4-hydroxyphenyl)prop-2-enoyl]-6-[3,4,5-trihydroxy-6-(hydroxymethyl)oxan-2-yl]cyclohex-4-ene-1,3-dione = (2-{1,2-dihydroxy-5-[hydroxy(3,4,5-trihydroxyoxan-2-yl)methyl]-3-[(2E)-3-(4-hydroxyphenyl)prop-2-enoyl]-4,6-dioxocyclohex-2-en-1-yl}-4,5-dihydroxy-6-(hydroxymethyl)oxan-3-yl)oxidanesulfonic acid
3-[3,4-dihydroxy-5-(3,4,5-trihydroxybenzoyloxy)benzoyloxy]-2,4,5-trihydroxybenzoic acid = 6-[5-({5-[(3-carboxy-2,5,6-trihydroxyphenoxy)carbonyl]-2,3-dihydroxyphenoxy}carbonyl)-2,3-dihydroxyphenoxy]-3,4,5-trihydroxyoxane-2-carboxylic acid
3-[3,4-dihydroxy-5-(3,4,5-trihydroxybenzoyloxy)benzoyloxy]-2,4,5-trihydroxybenzoic acid = 6-[4-({5-[(3-carboxy-2,5,6-trihydroxyphenoxy)carbonyl]-2,3-dihydroxyphenoxy}carbonyl)-2,6-dihydroxyphenoxy]-3,4,5-trihydroxyoxane-2-carboxylic acid
3,4-dihydroxy-5-[2,4,5-trihydroxy-3-(3,4,5-trihydroxybenzoyloxy)benzoyloxy]benzoic acid = 6-{6-[(5-carboxy-2,3-dihydroxyphenoxy)carbonyl]-3,4-dihydroxy-2-(3,4,5-trihydroxybenzoyloxy)phenoxy}-3,4,5-trihydroxyoxane-2-carboxylic acid
3,4-dihydroxy-5-[2,4,5-trihydroxy-3-(3,4,5-trihydroxybenzoyloxy)benzoyloxy]benzoic acid = 6-[5-({3-[(5-carboxy-2,3-dihydroxyphenoxy)carbonyl]-2,5,6-trihydroxyphenoxy}carbonyl)-2,3-dihydroxyphenoxy]-3,4,5-trihydroxyoxane-2-carboxylic acid
3,4-dihydroxy-5-[2,4,5-trihydroxy-3-(3,4,5-trihydroxybenzoyloxy)benzoyloxy]benzoic acid = 6-[4-({3-[(5-carboxy-2,3-dihydroxyphenoxy)carbonyl]-2,5,6-trihydroxyphenoxy}carbonyl)-2,6-dihydroxyphenoxy]-3,4,5-trihydroxyoxane-2-carboxylic acid
3,4-dihydroxy-5-[2,4,5-trihydroxy-3-(3,4,5-trihydroxybenzoyloxy)benzoyloxy]benzoic acid = 6-{4-[(5-carboxy-2,3-dihydroxyphenoxy)carbonyl]-3,6-dihydroxy-2-(3,4,5-trihydroxybenzoyloxy)phenoxy}-3,4,5-trihydroxyoxane-2-carboxylic acid
3,4-dihydroxy-5-[2,4,5-trihydroxy-3-(3,4,5-trihydroxybenzoyloxy)benzoyloxy]benzoic acid = 6-{5-[(5-carboxy-2,3-dihydroxyphenoxy)carbonyl]-2,4-dihydroxy-3-(3,4,5-trihydroxybenzoyloxy)phenoxy}-3,4,5-trihydroxyoxane-2-carboxylic acid
3-[3,4-dihydroxy-5-(2,3,4,5-tetrahydroxybenzoyloxy)benzoyloxy]-4,5-dihydroxybenzoic acid = 6-[6-({5-[(5-carboxy-2,3-dihydroxyphenoxy)carbonyl]-2,3-dihydroxyphenoxy}carbonyl)-2,3,4-trihydroxyphenoxy]-3,4,5-trihydroxyoxane-2-carboxylic acid
3-[3,4-dihydroxy-5-(2,3,4,5-tetrahydroxybenzoyloxy)benzoyloxy]-4,5-dihydroxybenzoic acid = 6-[3-({5-[(5-carboxy-2,3-dihydroxyphenoxy)carbonyl]-2,3-dihydroxyphenoxy}carbonyl)-2,5,6-trihydroxyphenoxy]-3,4,5-trihydroxyoxane-2-carboxylic acid
3-[3,4-dihydroxy-5-(2,3,4,5-tetrahydroxybenzoyloxy)benzoyloxy]-4,5-dihydroxybenzoic acid = 6-[4-({5-[(5-carboxy-2,3-dihydroxyphenoxy)carbonyl]-2,3-dihydroxyphenoxy}carbonyl)-2,3,6-trihydroxyphenoxy]-3,4,5-trihydroxyoxane-2-carboxylic acid
3-[3,4-dihydroxy-5-(2,3,4,5-tetrahydroxybenzoyloxy)benzoyloxy]-4,5-dihydroxybenzoic acid = 6-[5-({5-[(5-carboxy-2,3-dihydroxyphenoxy)carbonyl]-2,3-dihydroxyphenoxy}carbonyl)-2,3,4-trihydroxyphenoxy]-3,4,5-trihydroxyoxane-2-carboxylic acid
3-[3,4-dihydroxy-5-(2,3,4,5-tetrahydroxybenzoyloxy)benzoyloxy]-4,5-dihydroxybenzoic acid = 6-{4-[(5-carboxy-2,3-dihydroxyphenoxy)carbonyl]-2-hydroxy-6-(2,3,4,5-tetrahydroxybenzoyloxy)phenoxy}-3,4,5-trihydroxyoxane-2-carboxylic acid
3-[3,4-dihydroxy-5-(2,3,4,5-tetrahydroxybenzoyloxy)benzoyloxy]-4,5-dihydroxybenzoic acid = 6-{5-[(5-carboxy-2,3-dihydroxyphenoxy)carbonyl]-2-hydroxy-3-(2,3,4,5-tetrahydroxybenzoyloxy)phenoxy}-3,4,5-trihydroxyoxane-2-carboxylic acid
5-(acetyloxy)-14-hydroxy-9-oxo-8,17-dioxatetracyclo[8.7.0.0²,⁷.0¹¹,¹⁶]heptadeca-1(10),2(7),3,5,11,13,15-heptaen-13-yl acetate = 13,14-dihydroxy-9-oxo-8,17-dioxatetracyclo[8.7.0.0²,⁷.0¹¹,¹⁶]heptadeca-1(10),2(7),3,5,11(16),12,14-heptaen-5-yl acetate
5-(acetyloxy)-14-hydroxy-9-oxo-8,17-dioxatetracyclo[8.7.0.0²,⁷.0¹¹,¹⁶]heptadeca-1(10),2(7),3,5,11,13,15-heptaen-13-yl acetate = 5,14-dihydroxy-9-oxo-8,17-dioxatetracyclo[8.7.0.0²,⁷.0¹¹,¹⁶]heptadeca-1(10),2(7),3,5,11,13,15-heptaen-13-yl acetate
13,14-dihydroxy-9-oxo-8,17-dioxatetracyclo[8.7.0.0²,⁷.0¹¹,¹⁶]heptadeca-1(10),2(7),3,5,11(16),12,14-heptaen-5-yl acetate = 5,13,14-trihydroxy-8,17-dioxatetracyclo[8.7.0.0²,⁷.0¹¹,¹⁶]heptadeca-1(10),2(7),3,5,11(16),12,14-heptaen-9-one
5-(acetyloxy)-13-hydroxy-9-oxo-8,17-dioxatetracyclo[8.7.0.0²,⁷.0¹¹,¹⁶]heptadeca-1(10),2(7),3,5,11,13,15-heptaen-14-yl acetate = 5,13-dihydroxy-9-oxo-8,17-dioxatetracyclo[8.7.0.0²,⁷.0¹¹,¹⁶]heptadeca-1(10),2(7),3,5,11,13,15-heptaen-14-yl acetate